Pathway figure: Acylcarnitine difference between Septic-S and Septic-NS increases with decreasing fatty acid chain length
Paper: Lipid metabolic signatures deviate in sepsis survivors compared to non-survivors. Waqas Khaliq, et al. Comput Struct Biotechnol J. 2020;18:3678-3691. PMC7711192, SF2
Text mining of the figure suggests these Homo sapiens genes: CPT2

Caption: Acylcarnitine difference between Septic-S and Septic-NS increases with decreasing fatty acid chain length. Acylcarnitines show an increasing concentration difference between Septic-S and Septic-NS with decreasing chain length when mapped to their corresponding acyl-CoA in the KEGG pathway map of mitochondrial beta-oxidation (map00071). Left halves correspond to Septic-NS, right halves to Septic-S. Concentrations were z-scored, tanh-transformed to map into the [−1, +1]-interval and averaged by mean for both patient groups.
